Regulon: FliA regulon
Species: Desulfovibrio desulfuricans subsp. desulfuricans str. ATCC 27774
Database: RegPrecise 3
Biological process: Motility
Regulator family: Sigma70
Regulator locus tag: Ddes_0325
Regulog: FliA - Desulfovibrionales
Regulator type: Transcription factor
Size: 11 genes in 6 operons
Method: comparative genomics reconstruction; positions are relative to the first gene's start codon

Regulated operons:
- Ddes_2179. Site: TAAAGCTT-(11)-GGCGTTAA at -228 (score 6.6). Genes: Ddes_2179: flagellar motor protein MotA.
- Ddes_0530-fliS. Site: TAAACCTT-(11)-GCCGTTAT at -176 (score 6.6). Genes: Ddes_0530: flagellar hook-associated 2 domain protein; fliS (Ddes_0529): Flagellar biosynthesis protein FliS.
- Ddes_2006-flgM. Site: TAAAGTTT-(11)-TCCGAACA at -49 (score 6.9). Genes: Ddes_2006: hypothetical protein; flgM (Ddes_2005): negative regulator of flagellin synthesis FlgM.
- Ddes_0949-Ddes_0948-Ddes_0947. Site: TGAAGTTT-(11)-GCCGATAA at -55 (score 7.6). Genes: Ddes_0949: lipoprotein, putative; Ddes_0948: hypothetical protein; Ddes_0947: Peptidoglycan-binding domain 1 protein.
- Ddes_1275-Ddes_1276. Site: TAAAGCTT-(11)-TCCGATAG at -50 (score 7.8). Genes: Ddes_1275: conserved hypothetical protein; Ddes_1276: response regulator receiver protein.
- Ddes_1383. Site: TAAAGATG-(11)-GCCGATAA at -84 (score 8.1). Genes: Ddes_1383: chemotaxis protein CheA.
